MNXR201417: reaction in the MetaNetX namespace

Reaction: UDP + beta-D-xylosyl-(1<->1')-N-(9Z-octadecenoyl)-sphing-4-enine + H(+) = UDP-alpha-D-xylose + N-(9Z-octadecenoyl)-sphing-4-enine
Mass and charge balanced.
Compounds:
- UDP (MNXM1102128; chebi:58223), C9H11N2O12P2, charge -3, SMILES O=C1C=CN([C@@H]2O[C@H](COP(=O)([O-])OP(=O)([O-])[O-])[C@@H](O)[C@H]2O)C(=O)N1
- beta-D-xylosyl-(1<->1')-N-(9Z-octadecenoyl)-sphing-4-enine (MNXM1376361; chebi:189081), C41H77NO7, charge 0, SMILES CCCCCCCC/C=C\CCCCCCCC(=O)N[C@@H](CO[C@@H]1OC[C@@H](O)[C@H](O)[C@H]1O)[C@H](O)/C=C/CCCCCCCCCCCCC
- H(+) (MNXM1; mnx:PROTON), H, charge 1, SMILES [H+]
- UDP-alpha-D-xylose (MNXM1363954; chebi:57632), C14H20N2O16P2, charge -2, SMILES O=C1C=CN([C@@H]2O[C@H](COP(=O)([O-])OP(=O)([O-])O[C@H]3OC[C@@H](O)[C@H](O)[C@H]3O)[C@@H](O)[C@H]2O)C(=O)N1
- N-(9Z-octadecenoyl)-sphing-4-enine (MNXM46121; chebi:77996), C36H69NO3, charge 0, SMILES CCCCCCCC/C=C\CCCCCCCC(=O)N[C@@H](CO)[C@H](O)/C=C/CCCCCCCCCCCCC

The same reaction in each source database:
- Rhea 70247: N-(9Z-octadecenoyl)-sphing-4-enine + UDP-alpha-D-xylose = beta-D-xylosyl-(1<->1')-N-(9Z-octadecenoyl)-sphing-4-enine + UDP + H(+)
